Organism: Streptomycetaceae
Source: RegPrecise 3
Regulator type: Transcription factor
Regulation mode: repressor
Genomes: Streptomyces coelicolor A3(2) (10 genes); Streptomyces avermitilis MA-4680 (8 genes); Streptomyces griseus subsp. griseus NBRC 13350 (6 genes); Streptomyces scabiei 87.22 (7 genes)
Most common sites: TCGAACGTGTGTTTGG, TCGAACATCCATTCTT, TCGAATTCCTGTTCGA, TCGAATGCACGTGCTA, TAGAACAGACTTTCGA, TCGCACACACATTCGA

Regulated gene orthologs, most conserved first:
- recA (Recombinase A): 4 of 4 genomes (SCO5769, SAV_2492, SGR_1745, SCAB_24951)
- recX (Regulatory protein RecX): 4 of 4 genomes (SCO5770, SAV_2491, SGR_1744, SCAB_24941)
- uvrA (Excinuclease ABC, subunit A): 4 of 4 genomes (SCO1958, SAV_6286, SGR_5564, SCAB_69561)
- lexA (SOS-response repressor and protease LexA (EC 3.4.21.88)): 4 of 4 genomes (SCO5803, SAV_2463, SGR_1717, SCAB_24651)
- gyrB (Topoisomerase IV, subunit B (EC 5.99.1.-)): 4 of 4 genomes (SCO5822, SAV_2442, SGR_1698, SCAB_24391)
- alkB (DNA repair system specific for alkylated DNA): 3 of 4 genomes (SCO7302, SAV_1131, SGR_1536)
- dinP (DNA polymerase IV (EC 2.7.7.7)): 3 of 4 genomes (SCP1.33c (deprecated), SAV_6556, SCAB_72291)
- dnaE2 (DNA polymerase III alpha subunit (EC 2.7.7.7)): 3 of 4 genomes (SCO1739, SAV_6555, SCAB_72281)

Regulog: LexA - Streptomycetaceae
Biological process: SOS response
Effector: DNA damage
Regulator family: LexA
